L-cysteine degradation I

Organism: Mus musculus
Source: MouseCyc (gene list; steps from MetaCyc)

Reactions in order:
1. dioxygen + L-cysteine => H+ + 3-sulfino-L-alanine (EC 1.13.11.20; CYSTEINE-DIOXYGENASE-RXN)
2. 3-sulfino-L-alanine + 2-oxoglutarate => L-glutamate + 3-sulfinyl-pyruvate (EC 2.6.1; 3-SULFINOALANINE-AMINOTRANSFERASE-RXN)
3. 3-sulfinyl-pyruvate + H2O => H+ + sulfite + pyruvate (EC 3.13.1; 3-SULFINYL-PYRUVATE-SPON-RXN; spontaneous)

Genes (3): Cdo1, Got1, Got1l1

Identifier: CYSTEINE-DEG-PWY
Synonyms: cysteine degradation I
Pathway class: L-cysteine Degradation
Part of: superpathway of L-methionine salvage and degradation
Linked pathways: pyruvate -> pyruvate decarboxylation to acetyl CoA I; L-cysteine -> L-cysteine biosynthesis III (from L-homocysteine); sulfite -> sulfite oxidation IV (sulfite oxidase)
Expected taxonomic range: Mammalia
